Pathway figure: Schematic diagram summarizing the key findings
Paper: SAHA overcomes FLIP-mediated inhibition of SMAC mimetic-induced apoptosis in mesothelioma. N Crawford, et al. Cell Death Dis. 2013 Jul;4(7):e733. PMC3730428, Figure 8
Text mining of the figure suggests these Homo sapiens genes: TNF, RIPK1, TRADD, TRAF2, FADD, CASP8, CASP3, XIAP, CASP7

Caption: Schematic diagram summarizing the key findings. (a) Recruitment of cIAP to TNFR1 following binding by TNFα is mediated by TRADD and TRAF2 and results in RIPK1 ubiquitination, which then promotes activation of pro-survival NFκB signaling (via the LUBAC/IKK signalling complexes) and activation of the MAPK pathway (via the TAB/TAK complex). (b) In the presence of SMCs, cIAPs are polyubiquitinated and degraded by the proteasome, and RIPK1 is recruited to a second complex (Complex IIb) where it recruits FADD, FLIP and procaspase 8. SMCs can also block XIAP-mediated inhibition of caspases 3, 7 and 9. If present in sufficient amounts, FLIP will inhibit activation of caspase 8 at Complex IIb and thereby limit the activation of the downstream executioner caspases 3 and 7 with the result that the cells survive. (c) HDAC inhibitors such as SAHA efficiently target FLIP for degradation via the proteasome. Thus, when cells are cotreated with SAHA and SMC, procaspase 8 homodimers are recruited to Complex IIb, resulting in caspase 8 activation and subsequent activation of the executioner caspases and induction of apoptosis. The activation of the executioner caspases is further facilitated by SMC-mediated inhibition of XIAP
